Functional roles, each with the reactions it catalyses.

L-aspartate oxidase (EC 1.4.3.16)
  H2O + O2 + L-Aspartate => NH3 + H2O2 + Oxaloacetate (rxn00262)
  O2 + L-Aspartate => H2O2 + Iminoaspartate (rxn00338)
Quinolinate synthetase (EC 4.1.99.-)
  Glycerone-phosphate + Iminoaspartate => 2 H2O + Phosphate + H+ + Quinolinate (rxn02988)
Quinolinate phosphoribosyltransferase [decarboxylating] (EC 2.4.2.19)
  CO2 + PPi + Nicotinate ribonucleotide <=> 2 H+ + PRPP + Quinolinate (rxn02402)
Nicotinate phosphoribosyltransferase (EC 2.4.2.11)
  PPi + Nicotinate ribonucleotide <=> H+ + PRPP + Niacin (rxn01265)
Nicotinamidase (EC 3.5.1.19)
  H2O + Nicotinamide <=> NH3 + Niacin (rxn00938)
Nicotinate-nucleotide adenylyltransferase (EC 2.7.7.18)
  ATP + H+ + Nicotinate ribonucleotide <=> PPi + Deamido-NAD (rxn02155)
NAD synthetase (EC 6.3.1.5)
  ATP + NH3 + Deamido-NAD <=> NAD + PPi + AMP + H+ (rxn00138)
Nicotinamide-nucleotide adenylyltransferase (EC 2.7.7.1)
  ATP + H+ + Nicotinamide ribonucleotide <=> NAD + PPi (rxn00105)
Nicotinamide-nucleotide adenylyltransferase, NadM family (EC 2.7.7.1)
  ATP + H+ + Nicotinamide ribonucleotide <=> NAD + PPi (rxn00105)
Nicotinamide-nucleotide adenylyltransferase, NadR family (EC 2.7.7.1)
  ATP + H+ + Nicotinamide ribonucleotide <=> NAD + PPi (rxn00105)
Nicotinamide phosphoribosyltransferase (EC 2.4.2.12)
  PPi + Nicotinamide ribonucleotide <=> H+ + PRPP + Nicotinamide (rxn00941)
Ribosyl nicotinamide transporter, PnuC-like
  Nicotinamide ribonucleotide [outside] <=> Nicotinamide ribonucleotide [inside] (rxn10181)

The SEED subsystem above is NAD regulation.
Class: Cofactors, Vitamins, Prosthetic Groups, Pigments > NAD and NADP